Compound: Penicilloic acid
KEGG compound C06567

Properties:
  Formula: C8H13N2O4SR

Reactions:
  Penicillin + H2O <=> Penicilloic acid (R06363, EC 3.5.2.6)

Pathways:
  Penicillin and cephalosporin biosynthesis (map00311)
  Biosynthesis of secondary metabolites (map01110)

Comment:
  Generic compound in reaction hierarchy

Cross-references:
  PubChem: 8796
